The first committed step of the 2-methyl-d-erythritol-4-phosphate (MEP) terpenoid biosynthetic pathway and its inhibitors
Inhibitory Activity of Plant Essential Oils against E. coli 1-Deoxy-d-xylulose-5-phosphate reductoisomerase. Ge Yan, et al. Molecules. 2019 Jul;24(14):2518. PMC6681031, F1

Text mining of the figure suggests these Homo sapiens genes: DECR1, MUC7, MCOLN1, CTSL, NLN, GNAS
